Reaction: NADP+ + Phenyllactate <-> H+ + NADPH + Phenylpyruvate (SABIO-RK)
Pathways: Biosynthesis of secondary metabolites; Metabolic pathways; Phenylalanine metabolism; Tropane, piperidine and pyridine alkaloid biosynthesis
KEGG Reaction: R01371
MetaNetX Reaction: MNXR143465

Lactobacillus leichmannii: D-lactate dehydrogenase (EC 1.1.1.28). Source: Molecular basis for vancomycin resistance in Enterococcus faecium BM4147: biosynthesis of a depsipeptide peptidoglycan precursor by vancomycin resistance proteins VanH and VanA (PMID 1931965).
  - Phenylpyruvate + H+ + NADPH => Phenyllactate + NADP+; rate law Michaelis-Menten; pH 5.6; kcat/Km(Phenylpyruvate) 2900 M^-1 s^-1, concentration(Phenylpyruvate) 0.00234 to 0.0585 M, kcat 55 s^-1, Km(Phenylpyruvate) 0.0117 M
Leuconostoc mesenteroides: D-lactate dehydrogenase (EC 1.1.1.28). Source: Molecular basis for vancomycin resistance in Enterococcus faecium BM4147: biosynthesis of a depsipeptide peptidoglycan precursor by vancomycin resistance proteins VanH and VanA (PMID 1931965).
  - H+ + NADPH + Phenylpyruvate => NADP+ + Phenyllactate; rate law Michaelis-Menten; pH 5.6; Km(Phenylpyruvate) 0.0067 M, kcat 1150 s^-1, concentration(Phenylpyruvate) 0.00134 to 0.0335 M, kcat/Km(Phenylpyruvate) 1e+05 M^-1 s^-1